Gene cluster studied by experiment.
Organism: Bacteroides thetaiotaomicron
Genome: AE015928.1 , 4749697-4765579
Loci: BT3662-BT3672
Evidence: microarray, qPCR
PMID: 18996345+22205877

Genes in order:

BT_3662, 1-1386 (+): CAZyme, CBM32 + GH43_34
BT_3663, 1641-3002 (+): CAZyme, GH43_10
BT_3664, 3014-4930 (+): CAZyme, GH97
BT_3665, 5049-6692 (+): CAZyme, GH29
BT_3666, 6704-7093 (+)
BT_3667, 7170-8030 (-): transcription factor, HTH_AraC,HTH_AraC,DBD-SUPERFAMILY + 0036286,DBD-SUPERFAMILY + 0035607
BT_3668, 8247-8981 (+)
BT_3669, 9062-9652 (+)
BT_3670, 9652-12792 (+): transporter, TC 1.B.14.6.1
BT_3671, 12817-14892 (+)
BT_3672, 14924-15883 (+)

The entry described above is host glycan,rhamnogalacturonan degradation locus of Bacteroides thetaiotaomicron (PUL0562).